Paper: PMC8706964
Pathway figure: Synthetic Methods for the Preparation of Conformationally Restricted Analogues of Nicotine
